EC 6.3.2.17: tetrahydrofolate synthase (BRENDA) (part 4 of 7)
Reaction: ATP + tetrahydropteroyl-[gamma-Glu]n + L-glutamate = ADP + phosphate + tetrahydropteroyl-[gamma-Glu]n+1

McGuire, J.J.; Russell, C.A.; Balinska, M. Human cytosolic and mitochondrial folylpolyglutamate synthetase are electrophoretically distinct. Expression in antifolate-sensitive and -resistant human cell lines (2000), J. Biol. Chem., 275, 13012-13016.
Organisms: Homo sapiens
Protein: human
Natural substrates and products: central enzyme in establishing and maintaining folylpolyglutamate pools in whole cells
Specific activity: 0.00002458 µmol/min/mg (K-562 cells); 0.00002625 µmol/min/mg (CCRF-CEM cells); 0.00003516 µmol/min/mg (A-253 cells); 0.0000545 µmol/min/mg (FaDu cells)
Localisation: cytosol; mitochondrion; distinct isoforms with different electrophoretic mobility
Source tissue: CCRF-CEM cell (T-lymphoblastic leukemia cell line); K-562 cell; leukemia cell line (acute nonlymphoblastic, K562 cell); pharynx (FaDu cell line); submaxillary gland (A253 epidermoid carcinoma cell line)
Purification: partial purification

Zhao, R.; Titus, S.; Gao, F.; Moran, R.G.; Goldman, I.D. Molecular analysis of murine leukemia cell lines resistant to 5,10-dideazatetrahydrofolate identifies several amino acids critical to the function of folylpolyglutamate synthetase (2000), J. Biol. Chem., 275, 26599-26606.
Organisms: Mus musculus
Protein: mouse
Substrates and products: ATP + 5,10-dideaza-5,6,7,8-tetrahydrofolic acid + L-glutamate -> ADP + 5,10-dideaza-5,6,7,8-tetrahydrofolyl-L-Glu + phosphate; ATP + 5-formyl-5,6,7,8-tetrahydrofolate + L-glutamate -> ADP + 5-formyl-5,6,7,8-tetrahydrofolyl-L-Glu + phosphate; ATP + N-(p(((2-amino-4-hydroxy-6-pteridinyl)methyl)-amino)benzoyl)glutamic acid + L-glutamate -> ADP + phosphate + N-(p(((2-amino-4-hydroxy-6-pteridinyl)methyl)-amino)benzoyl)-Glu2 (folic acid)
Inhibitors (-): 5,10-dideaza-5,6,7,8-tetrahydrofolic acid (lometrexo, used to generate the 5,10-dideazatetrahydrofolate resistant cells sublines); methotrexate (the level required to inhibit the 5,10-dideazatetrahydrofolate resistant cell sublines is unchanged or slightly decreased compared with wild type cells); N-(5-(N-(3,4-dihydro-2-methyl-4-oxoquinazolin-6-ylmethyl)-N-methylamino)-2-thenoyl)L-glutamic acid (raltitrexed, no inhibition observed with the 5,10-dideazatetrahydrofolate resistant cells sublines); pemetrexed disodium (ALIMTA, no inhibition observed with the 5,10-dideazatetrahydrofolate resistant cells sublines)
Specific activity: 0.00000006 µmol/min/mg (enzyme from L44 cells); 0.0000001 µmol/min/mg (enzyme from L15 cells); 0.0000001 µmol/min/mg (enzyme from L51 cells); 0.0000001 µmol/min/mg (enzyme from L7 cells); 0.000008 µmol/min/mg (wild type enzyme)
Source tissue: L-1210 cell (leukemia line, wild type and L7, L15, L44 and L51 5,10-dideazatetrahydrofolate resistant cells sublines)
Variants: A337V (L44 cells); G178E (L7 cells); G320D (L15 cells); S180F (L51 cells); S67F (L51 cells); S67F (L7 cells); T339I (L44 cells); W445stop (L15 cells)
Cloning: expression of wild type and mutant enzymes in AUXB1 cell line, which does not express measurable enzyme activity and is auxotrophic for the products of folate metabolism

Sheng, Y.; Sun, X.; Shen, Y.; Bognar, A.L.; Baker, E.N.; Smith, C.A. Structural and functional similarities in the ADP-forming amide bond ligase superfamily: implications for a substrate-induced conformational change in folylpolyglutamate synthetase (2000), J. Mol. Biol., 302, 427-440.
Organisms: Lacticaseibacillus casei
Protein: fpgS (P15925)
Substrates and products: ATP + 5,6,7,8-tetrahydrofolic acid + L-glutamate -> ADP + phosphate + 5,6,7,8-tetrahydrofolyl-Glu
KM: 0.0315 mM for 5,6,7,8-tetrahydrofolic acid (pH 7.5, wild type enzyme); 0.071 mM for 5,6,7,8-tetrahydrofolic acid (pH 7.5, E81A mutant); 0.094 mM for 5,6,7,8-tetrahydrofolic acid (pH 7.5, S412A mutant); 0.21 mM for 5,6,7,8-tetrahydrofolic acid (pH 7.5, R82A mutant); 0.24 mM for 5,6,7,8-tetrahydrofolic acid (pH 7.5, K185A mutant); 0.41 mM for L-glutamate (pH 7.5, E81A mutant); 0.47 mM for L-glutamate (pH 7.5, wild type enzyme); 0.62 mM for ATP (pH 7.5, S412A mutant); 0.655 mM for 5,6,7,8-tetrahydrofolic acid (pH 7.5, S73A mutant); 0.85 mM for L-glutamate (pH 7.5, S73A mutant); 0.87 mM for ATP (pH 7.5, R82A mutant); 2.06 mM for L-glutamate (pH 7.5, R82A mutant); 2.5 mM for ATP (pH 7.5, S73A mutant); 2.9 mM for ATP (pH 7.5, K185A mutant); 3.4 mM for ATP (pH 7.5, wild type enzyme); 5.06 mM for L-glutamate (pH 7.5, K185A mutant); 5.2 mM for ATP (pH 7.5, E81A mutant); 26.69 mM for L-glutamate (pH 7.5, S412A mutant)
Specific activity: 0.0015 µmol/min/mg (K185A mutant); 0.0043 µmol/min/mg (S412A mutant); 0.0053 µmol/min/mg (E81A mutant); 0.008 µmol/min/mg (R82A mutant); 0.0093 µmol/min/mg (S73A mutant); 0.2 µmol/min/mg (wild type enzyme)
Variants: D313A (mutation in the C-terminal of the enzyme); E143A (mutation in the MgATP2- binding site of the enzyme); E143D (mutation in the MgATP2- binding site of the enzyme); E143Q (mutation in the MgATP2- binding site of the enzyme); E81A (mutation in the omega-loop of the enzyme); G411A (mutation in the C-terminal of the enzyme); H316A (mutation in the C-terminal of the enzyme); K185A (mutation in the MgATP2- binding site of the enzyme); P74A (mutation in the omega-loop of the enzyme); R82A (mutation in the omega-loop of the enzyme); S412A (mutation in the C-terminal of the enzyme); S73A (mutation in the omega-loop of the enzyme)
Storage: -70ºC, 20% DMSO, stable
Cloning: expression in Escherichia coli
Purification: chromatography on a chitin column

Sun, X.; Cross, J.A.; Bognar, A.L.; Baker, E.N.; Smith, C.A. Folate-binding triggers the activation of folylpolyglutamate synthetase (2001), J. Mol. Biol., 310, 1067-1078.
Organisms: Lacticaseibacillus casei
Protein: fpgS (P15925)
Substrates and products: ATP + 5,10-methylene-5,6,7,8-tetrahydrofolic acid + L-glutamate -> ADP + phosphate + 5,10-methylene-5,6,7,8-tetrahydrofolyl-Glu; ATP + 5,6,7,8-tetrahydrofolic acid + L-glutamate -> ADP + phosphate + 5,6,7,8-tetrahydrofolyl-Glu
Crystal structure: enzyme-MgAMPPCP complex is produced by soaking apoFPGS crystals, grown overnight in a solution containing 20% PEG4000, 10 mM AMPPCP, 20 mM MgCl2, 100 mM KCl and 50 mM CAPSO, pH 9.0. The enzyme has a ATP-binding pocket in deep cleft formed between the N and C-domains, the folate-binding site is located in the interdomain cleft, His316, Ser412 and Lys346 are involved in the L-glutamate binding site
Cloning: expression in Escherichia coli
Purification: chromatography on a chitin column

Salcedo, E.; Cortese, J.F.; Plowe, C.V.; Sims, P.F.G.; Hyde, J.E. A bifunctional dihydrofolate synthetase--folylpolyglutamate synthetase in Plasmodium falciparum identified by functional complementation in yeast and bacteria (2001), Mol. Biochem. Parasitol., 112, 239-252.
Organisms: Plasmodium falciparum
Protein: 3D7, K1, Tak9, M24, K39, HB3, W282, V1/S, Dd2 and FCB lines
Substrates and products: the expression of the enzyme in Escherichia coli and Saccharomyces cerevisiae defective strains restores Escherichia coli cells to methionine and glycine prototrophy on minimal medium, but cannot entirely compensate for the loss of the native homologue in Saccharomyces cerevisiae. The malarial gene encodes a protein carrying dihydrofolate synthetase and folylpolyglutamate synthetase activities, both needed for the de novo folate synthesis
Variants: removal of the first 16 or 40 residues of the protein abolishes the enzyme activity in the yeast cell host, Saccharomyces cerevisiae but not in Escherichia coli
Cloning: expression in Escherichia coli and Saccharomyces cerevisiae

Ravanel, S.; Cherest, H.; Jabrin, S.; Grunwald, D.; Surdin-Kerjan, Y.; Douce, R.; Rebeille, F. Tetrahydrofolate biosynthesis in plants: molecular and functional characterization of dihydrofolate synthetase and three isoforms of folylpolyglutamate synthetase in Arabidopsis thaliana (2001), Proc. Natl. Acad. Sci. USA, 98, 15360-15365.
Organisms: Arabidopsis thaliana
Protein: ecotype Wassilewskija
Substrates and products: ATP + 10-formyl-5,6,7,8-tetrahydropteroylglutamate + L-glutamate -> ADP + phosphate + 10-formyl-5,6,7,8-tetrahydropteroyl-Glu2; ATP + 5,10-methylene-5,6,7,8-tetrahydrofolic acid + L-glutamate -> ADP + phosphate + 5,10-methylene-5,6,7,8-tetrahydrofolyl-Glu; ATP + 5,6,7,8-tetrahydrofolic acid + L-glutamate -> ADP + phosphate + 5,6,7,8-tetrahydrofolyl-Glu; ATP + 5-formyl-5,6,7,8-tetrahydropteroylglutamate + L-glutamate -> ADP + phosphate + 5-formyl-5,6,7,8-tetrahydropteroyl-Glu2; ATP + 5-methyl-5,6,7,8-tetrahydropteroylglutamate + L-glutamate -> ADP + phosphate + 5-methyl-5,6,7,8-tetrahydropteroyl-Glu2
Localisation: chloroplast; cytosol; mitochondrion
Cloning: expression in Saccharomyces cerevisiae FPGS deficient strains
Purification: cytosolic, chloroplast and mitochondrial fractions

Sanghani, P.C.; Moran, R.G. Purification and characteristics of recombinant human folylpoly-gamma-glutamate synthetase expressed at high levels in insect cells (2000), Protein Expr. Purif., 18, 36-45.
Organisms: Homo sapiens
Protein: human
Natural substrates and products: the enzyme catalyzes the formation of an amide bond between glutamic acid and the gamma-carboxyl group of any of the naturally occurring folate compounds
Substrates and products: ATP + 5,10-dideazatetrahydrofolic acid + L-glutamate -> ADP + 5,10-dideazatetrahydrofolyl-L-Glu + phosphate; ATP + 5,6,7,8-tetrahydrofolate-Glu2 + L-glutamate -> ADP + phosphate + 5,6,7,8-tetrahydrofolyl-Glu3; ATP + aminopterin + L-glutamate -> ?; ATP + methotrexate + Glu -> ADP + phosphate + methotrexyl-Glu; ATP + methotrexate-Glu + L-glutamate -> ADP + methotrexate-Glu2 + phosphate; ATP + N-(p(((2-amino-4-hydroxy-6-pteridinyl)methyl)-amino)benzoyl)glutamic acid + L-glutamate -> ADP + phosphate + N-(p(((2-amino-4-hydroxy-6-pteridinyl)methyl)-amino)benzoyl)Glu2 (folic acid, poor substrate)
KM: 0.00123 mM for 5,6,7,8-tetrahydrofolate-Glu2 (pH 8.7); 0.0104 mM for aminopterin (pH 8.7); 0.04 mM for methotrexate (pH 8.7); 0.046 mM for ATP (pH 8.7); 0.126 mM for N-(p(((2-amino-4-hydroxy-6-pteridinyl)methyl)-amino)benzoyl)glutamic acid (pH 8.7); 0.24 mM for L-glutamate (pH 8.7)
Specific activity: 0.0083 µmol/min/mg (supernatant of cell extract); 0.016 µmol/min/mg (ammonium sulfate fraction); 0.13 µmol/min/mg (Sephacryl S-100 HR fraction); 0.22 µmol/min/mg (DEAE-Sephacel fraction)
Localisation: cytosol
Source tissue: CEM cell (leukemic cells, cDNA, recombinant enzyme)
Stability: the enzyme precipitates after a week at concentrations as low as 0.1 mg/ml
Storage: -20ºC, 0.05% n-octylglucoside, DTT 2 mM, 50% glycerol, stable for 9 months. Replenishment of DTT every 2 months is necesary.; 0ºC, leupeptin, MgATP2- 2 mM and 2-mercaptoethanol 50 mM or DTT 2 mM, limited stability. More stable with DTT in place of 2-mercaptoethanol.; 20ºC, Tris buffer, without thiols, 85% activity over 30 min.; 37ºC, Tris buffer, without thiols, with or without MgATP2- 5 mM, highly unstable, half-life of 6-7.3 min. Addition of 2-mercaptoethanol increases half-life of the enzyme to 11-21 min. Addition of 0.3 mg/ml BSA, stabilizes for 2 hours.
Cloning: expression in Sf9 insect cells
Purification: ammonium sulfate fractionation, chromatography on Sephacryl S-100HR and DEAE-Sephacel ion exchange column, 25fold purification

Forsch, R.; Bader, H.; Rosowsky, A. Synthesis of L-2-(N-pteroylamino)-3-(N-phosphonoacetyl)aminopropanoic acid as an analogue of the putative phosphorylated intermediate in the gamma-glutamation of folic acid by folylpolyglutamate synthetase (1999), Pteridines, 10, 39-46.
Organisms: Mus musculus, Sus scrofa
Protein: mouse [Mus musculus]; pig [Sus scrofa]
Natural substrates and products: the enzyme catalyzes the consecutive addition of one or more L-glutamyl moieties to the gamma-carboxyl group in natural folates and glutamate-containing antifolates. Cells deficient in this enzyme are auxothrophic for thymidine and a purine [Mus musculus, Sus scrofa]
Substrates and products: ATP + 3-(N-phosphonoacetyl)amino-2-L-(N-pteroylamino)propanoic acid + L-glutamate -> ADP + 3-(N-phosphonoacetyl)amino-2-L-(N-pteroylamino)propanoyl-Glu + phosphate (much less effective than folic acid) [Mus musculus]; ATP + 3-N-(methoxyphosphono)acetylamino-2-L-(N-pteroylamino)propanoic acid + L-glutamate -> ADP + 3-N-(methoxyphosphono)acetylamino-2-L-(N-pteroylamino)propanoyl-Glu + phosphate (much less effective than folic acid) [Mus musculus]; ATP + 4-amino-4-deoxypteroyl-L-ornithine + L-glutamate -> ? [Mus musculus]; ATP + N-(p(((2-amino-4-hydroxy-6-pteridinyl)methyl)-amino)benzoyl)glutamic acid + L-glutamate -> ADP + phosphate + N-(p(((2-amino-4-hydroxy-6-pteridinyl)methyl)-amino)benzoyl)-Glu2 (folic acid) [Mus musculus, Sus scrofa]; ATP + Nalpha-(4-amino-4-deoxy-5,8-diazapteroyl)-L-ornithine + L-glutamate -> ? [Mus musculus]; ATP + Nalpha-(4-amino-4-deoxy-5,chloropteroyl)-L-ornithine + L-glutamate -> ? [Sus scrofa]; ATP + Nalpha-(4-amino-4-deoxy-8-deazapteroyl)-L-ornithine + L-glutamate -> ? [Mus musculus]; ATP + Nalpha-(4-amino-4-deoxy-N10-methylpteroyl)-Nepsilon-(phosphonoacetyl)-L-lysine + L-glutamate -> ? (much less effective than folic acid) [Mus musculus]; ATP + Nalpha-(5,8-dideaza-5-chloropteroyl)-L-ornithine + L-glutamate -> ? [Sus scrofa]; ATP + Nalpha-(5,8-dideazapteroyl)-L-ornithine + L-glutamate -> ? [Mus musculus]; ATP + Nalpha-pteroyl-L-ornithine + L-glutamate -> ? [Mus musculus]
Inhibitors (-): 3-(N-phosphonoacetyl)amino-2-L-(N-pteroylamino)propanoic acid (slight inhibition at 0.1 mM) [Mus musculus]; 3-N-(methoxyphosphono)acetylamino-2-L-(N-pteroylamino)propanoic acid (slight inhibition at 0.1 mM) [Mus musculus]; 4-amino-4-deoxypteroyl-L-ornithine [Mus musculus]; Nalpha-(4-amino-4-deoxy-5,8-diazapteroyl)-L-ornithine [Mus musculus]; Nalpha-(4-amino-4-deoxy-5,chloropteroyl)-L-ornithine [Sus scrofa]; Nalpha-(4-amino-4-deoxy-8-deazapteroyl)-L-ornithine [Mus musculus]; Nalpha-(4-amino-4-deoxy-N10-methylpteroyl)-Nepsilon-(phosphonoacetyl)-L-lysine (slight inhibition at 0.1 mM) [Mus musculus]; Nalpha-(5,8-dideaza-5-chloropteroyl)-L-ornithine [Sus scrofa]; Nalpha-(5,8-dideazapteroyl)-L-ornithine [Mus musculus]; Nalpha-pteroyl-L-ornithine [Mus musculus]
Ki: 0.0000017 mM for Nalpha-(4-amino-4-deoxy-5,chloropteroyl)-L-ornithine [Sus scrofa]; 0.0000083 mM for Nalpha-(5,8-dideaza-5-chloropteroyl)-L-ornithine [Sus scrofa]; 0.000018 mM for Nalpha-(4-amino-4-deoxy-8-deazapteroyl)-L-ornithine [Mus musculus]; 0.000072 mM for Nalpha-(4-amino-4-deoxy-5,8-diazapteroyl)-L-ornithine [Mus musculus]; 0.00015 mM for 4-amino-4-deoxypteroyl-L-ornithine [Mus musculus]; 0.00035 mM for Nalpha-(5,8-dideazapteroyl)-L-ornithine [Mus musculus]; 0.0035 mM for Nalpha-pteroyl-L-ornithine [Mus musculus]
KM: 0.14 mM for N-(p(((2-amino-4-hydroxy-6-pteridinyl)methyl)-amino)benzoyl)glutamic acid [Mus musculus, Sus scrofa]
Source tissue: liver [Mus musculus, Sus scrofa]

Nair, J.R.; McGuire, J.J. Submitochondrial localization of the mitochondrial isoform of folylpolyglutamate synthetase in CCRF-CEM human T-lymphoblastic leukemia cells (2005), Biochim. Biophys. Acta, 1746, 38-44.
Organisms: Homo sapiens
Localisation: mitochondrion mFGPS is at least in part strongly associated with the inner mitochondrial membrane
Source tissue: CCRF-CEM cell
Names used: mFGPS

Sohn, K.J.; Smirnakis, F.; Moskovitz, D.N.; Novakovic, P.; Yates, Z.; Lucock, M.; Croxford, R.; Kim, Y.I. Effects of folylpolyglutamate synthetase modulation on chemosensitivity of colon cancer cells to 5-fluorouracil and methotrexate (2004), Gut, 53, 1825-1831.
Organisms: Homo sapiens
Inhibitors (-): 5-fluorouracil (FPGS overexpression significantly enhances chemosensitivity to 5-fluorouracil, FPGS inhibition decreases chemosensitivity to 5-fluorouracil)
Cloning: HCT-116 cells stable transfected with the sense or antisense FPGS cDNA. Compared with cells expressing endogenous FPGS, those overexpressing FPGS have significantly faster growth rates and higher concentrations of total folate and long-chain folate polyglutamates while antisense FPGS inhibition produces opposite results. FPGS overexpression significantly enhances, whereas FPGS inhibition decreases chemosensitivity to 5-fluorouracil. No significant difference in chemosensitivity to methotrexate is observed
Names used: folyl-gamma-glutamate synthetase; FPGS

Mathieu, M.; Debousker, G.; Vincent, S.; Viviani, F.; Bamas-Jacques, N.; Mikol, V. Escherichia coli FolC structure reveals an unexpected dihydrofolate binding site providing an attractive target for anti-microbial therapy (2005), J. Biol. Chem., 280, 18916-18922.
Organisms: Escherichia coli
Inhibitors (-): in Escherichia coli, the addition of L-glutamate to dihydropteroate (dihydrofolate synthetase activity) and the subsequent additions of L-glutamate to tetrahydrofolate (folylpolyglutamate synthetase (FPGS) activity) are catalyzed by the same enzyme, FolC. The presence of a folate binding site in Escherichia coli FolC, which is different from the one seen in folylpolyglutamate synthetases, provides avenues for the design of specific inhibitors of this enzyme in antimicrobial therapy
Crystal structure: hanging drop method in 1.2-1.7 M ammonium sulfate
Cloning: the folC gene from Escherichia coli is cloned into plasmid pET29. The resulting plasmid, pVRC1432, is transferred into the Escherichia coli BL21 strain
Names used: FolC

Tan, X.J.; Carlson, H.A. Docking studies and ligand recognition in folylpolyglutamate synthetase (2005), J. Med. Chem., 48, 7764-7772.
Organisms: Lacticaseibacillus casei
Protein: fpgS (P15925)
Substrates and products: there are two possible sites for binding folate substrates. The di- and triglutamate substrates can be accommodated in both sites in a way appropriate for the ligation reaction, but only the new pocket appears to bind mTHF and allow the initial ligation reaction. It is suggested that the new pocket plays an essential role in the first turnover to create folylpoly-glutamates
Names used: FPGS

Tomsho, J.W.; McGuire, J.J.; Coward, J.K. Synthesis of (6R)- and (6S)-5,10-dideazatetrahydrofolate oligo-gamma-glutamates: kinetics of multiple glutamate ligations catalyzed by folylpoly-gamma-glutamate synthetase (2005), Org. Biomol. Chem., 3, 3388-3398.
Organisms: Homo sapiens
Protein: recombinant
Substrates and products: ATP + L-glutamate + (6R)-5,10-dideaza-5,6,7,8-tetrahydrofolate -> ADP + phosphate + (6R)-5,10-dideaza-5,6,7,8-tetrahydropteroyl-L-glutamate-gamma-L-glutamate; ATP + L-glutamate + (6R)-5,10-dideaza-5,6,7,8-tetrahydropteroyl-L-glutamate-gamma-L-glutamate -> ADP + phosphate + (6R)-5,10-dideaza-5,6,7,8-tetrahydropteroyl-L-glutamate-gamma-L-glutamate-gamma-L-glutamate; ATP + L-glutamate + (6R)-5,10-dideaza-5,6,7,8-tetrahydropteroyl-L-glutamate-gamma-L-glutamate-gamma-L-glutamate -> ADP + phosphate + (6R)-5,10-dideaza-5,6,7,8-tetrahydropteroyl-L-glutamate-gamma-L-glutamate-gamma-L-glutamate-gamma-L-glutamate; ATP + L-glutamate + (6R)-5,10-dideaza-5,6,7,8-tetrahydropteroyl-L-glutamate-gamma-L-glutamate-gamma-L-glutamate-gamma-L-glutamate -> ADP + phosphate + (6R)-5,10-dideaza-5,6,7,8-tetrahydropteroyl-L-glutamate-gamma-L-glutamate-gamma-L-glutamate-gamma-L-glutamate-gamma-L-glutamate; ATP + L-glutamate + (6R)-5,10-dideaza-5,6,7,8-tetrahydropteroyl-L-glutamate-gamma-L-glutamate-gamma-L-glutamate-gamma-L-glutamate-gamma-L-glutamate -> ADP + phosphate + (6R)-5,10-dideaza-5,6,7,8-tetrahydropteroyl-L-glutamate-gamma-L-glutamate-gamma-L-glutamate-gamma-L-glutamate-gamma-L-glutamate-gamma-L-glutamate; ATP + L-glutamate + (6R)-5,10-dideaza-5,6,7,8-tetrahydropteroyl-L-glutamate-gamma-L-glutamate-gamma-L-glutamate-gamma-L-glutamate-gamma-L-glutamate-gamma-L-glutamate -> ADP + phosphate + (6R)-5,10-dideaza-5,6,7,8-tetrahydropteroyl-L-glutamate-gamma-L-glutamate-gamma-L-glutamate-gamma-L-glutamate-gamma-L-glutamate-gamma-L-glutamate-gamma-L-glutamate; ATP + L-glutamate + (6S)-5,10-dideaza-5,6,7,8-tetrahydrofolate -> ADP + phosphate + (6S)-5,10-dideaza-5,6,7,8-tetrahydropteroyl-L-glutamate-gamma-L-glutamate; ATP + L-glutamate + (6S)-5,10-dideaza-5,6,7,8-tetrahydropteroyl-L-glutamate-gamma-L-glutamate -> ADP + phosphate + (6S)-5,10-dideaza-5,6,7,8-tetrahydropteroyl-L-glutamate-gamma-L-glutamate-gamma-L-glutamate; ATP + L-glutamate + (6S)-5,10-dideaza-5,6,7,8-tetrahydropteroyl-L-glutamate-gamma-L-glutamate-gamma-L-glutamate -> ADP + phosphate + (6S)-5,10-dideaza-5,6,7,8-tetrahydropteroyl-L-glutamate-gamma-L-glutamate-gamma-L-glutamate-gamma-L-glutamate; ATP + L-glutamate + (6S)-5,10-dideaza-5,6,7,8-tetrahydropteroyl-L-glutamate-gamma-L-glutamate-gamma-L-glutamate-gamma-L-glutamate -> ADP + phosphate + (6S)-5,10-dideaza-5,6,7,8-tetrahydropteroyl-L-glutamate-gamma-L-glutamate-gamma-L-glutamate-gamma-L-glutamate-gamma-L-glutamate; ATP + L-glutamate + (6S)-5,10-dideaza-5,6,7,8-tetrahydropteroyl-L-glutamate-gamma-L-glutamate-gamma-L-glutamate-gamma-L-glutamate-gamma-L-glutamate -> ADP + phosphate + (6S)-5,10-dideaza-5,6,7,8-tetrahydropteroyl-L-glutamate-gamma-L-glutamate-gamma-L-glutamate-gamma-L-glutamate-gamma-L-glutamate-gamma-L-glutamate; ATP + L-glutamate + (6S)-5,10-dideaza-5,6,7,8-tetrahydropteroyl-L-glutamate-gamma-L-glutamate-gamma-L-glutamate-gamma-L-glutamate-gamma-L-glutamate-gamma-L-glutamate -> ADP + phosphate + (6S)-5,10-dideaza-5,6,7,8-tetrahydropteroyl-L-glutamate-gamma-L-glutamate-gamma-L-glutamate-gamma-L-glutamate-gamma-L-glutamate-gamma-L-glutamate-gamma-L-glutamate
Inhibitors (-): (6R)-5,10-dideaza-5,6,7,8-tetrahydropteroyl-L-glutamate-gamma-L-glutamate; (6R)-5,10-dideaza-5,6,7,8-tetrahydropteroyl-L-glutamate-gamma-L-glutamate-gamma-L-glutamate; (6R)-5,10-dideaza-5,6,7,8-tetrahydropteroyl-L-glutamate-gamma-L-glutamate-gamma-L-glutamate-gamma-L-glutamate; (6R)-5,10-dideaza-5,6,7,8-tetrahydropteroyl-L-glutamate-gamma-L-glutamate-gamma-L-glutamate-gamma-L-glutamate-gamma-L-glutamate; (6R)-5,10-dideaza-5,6,7,8-tetrahydropteroyl-L-glutamate-gamma-L-glutamate-gamma-L-glutamate-gamma-L-glutamate-gamma-L-glutamate-gamma-L-glutamate; (6S)-5,10-dideaza-5,6,7,8-tetrahydrofolate; (6S)-5,10-dideaza-5,6,7,8-tetrahydropteroyl-L-glutamate-gamma-L-glutamate; no substrate: (6R)-5,10-dideaza-5,6,7,8-tetrahydropteroyl-L-glutamate-gamma-L-glutamate-gamma-L-glutamate-gamma-L-glutamate-gamma-L-glutamate-gamma-L-glutamate
Ki: 0.076 mM for (6S)-5,10-dideaza-5,6,7,8-tetrahydrofolate; 0.092 mM for (6S)-5,10-dideaza-5,6,7,8-tetrahydropteroyl-L-glutamate-gamma-L-glutamate; 0.144 mM for (6R)-5,10-dideaza-5,6,7,8-tetrahydropteroyl-L-glutamate-gamma-L-glutamate-gamma-L-glutamate-gamma-L-glutamate-gamma-L-glutamate; 0.157 mM for (6R)-5,10-dideaza-5,6,7,8-tetrahydropteroyl-L-glutamate-gamma-L-glutamate; 0.179 mM for (6R)-5,10-dideaza-5,6,7,8-tetrahydropteroyl-L-glutamate-gamma-L-glutamate-gamma-L-glutamate-gamma-L-glutamate; 0.417 mM for (6R)-5,10-dideaza-5,6,7,8-tetrahydropteroyl-L-glutamate-gamma-L-glutamate-gamma-L-glutamate-gamma-L-glutamate-gamma-L-glutamate-gamma-L-glutamate
KM: 0.00087 mM for (6R)-5,10-dideaza-5,6,7,8-tetrahydropteroyl-L-glutamate-gamma-L-glutamate; 0.00096 mM for (6R)-5,10-dideaza-5,6,7,8-tetrahydropteroyl-L-glutamate-gamma-L-glutamate-gamma-L-glutamate; 0.00105 mM for (6R)-5,10-dideaza-5,6,7,8-tetrahydropteroyl-L-glutamate-gamma-L-glutamate-gamma-L-glutamate-gamma-L-glutamate-gamma-L-glutamate; 0.00106 mM for (6S)-5,10-dideaza-5,6,7,8-tetrahydrofolate; 0.00116 mM for (6S)-5,10-dideaza-5,6,7,8-tetrahydropteroyl-L-glutamate-gamma-L-glutamate; 0.0016 mM for (6R)-5,10-dideaza-5,6,7,8-tetrahydropteroyl-L-glutamate-gamma-L-glutamate-gamma-L-glutamate-gamma-L-glutamate; 0.00193 mM for (6R)-5,10-dideaza-5,6,7,8-tetrahydrofolate; 0.0145 mM for (6R)-5,10-dideaza-5,6,7,8-tetrahydropteroyl-L-glutamate-gamma-L-glutamate-gamma-L-glutamate-gamma-L-glutamate-gamma-L-glutamate-gamma-L-glutamate

Smith, C.A.; Cross, J.A.; Bognar, A.L.; Sun, X. Mutation of Gly51 to serine in the P-loop of Lactobacillus casei folylpolyglutamate synthetase abolishes activity by altering the conformation of two adjacent loops (2006), Acta Crystallogr. Sect. D, 62, 548-558.
Organisms: Lacticaseibacillus casei
Protein: fpgS (P15925)
Substrates and products: ATP + 10-formyl-5,6,7,8-tetrahydropteroyl-Glu + Glu -> ADP + phosphate + 10-formyl-5,6,7,8-tetrahydropteroyl-gamma-Glu2
Metals and ions: Mg2+ (essential)
Variants: G51S (no FGPS activity); G51S/S52T (no FGPS activity); S73A (mutant retains some FGPS activity)
Crystal structure: hanging drop vapour diffusion method using 50 mM acetate buffer pH 5.3 and 6% PEG 4000
Cloning: expressed in Escherichia coli strain BL21
Purification: chitin column chromatography
Names used: Folylpolyglutamate synthetase; FPGS

Young, P.G.; Smith, C.A.; Sun, X.; Baker, E.N.; Metcalf, P. Purification, crystallization and preliminary X-ray analysis of Mycobacterium tuberculosis folylpolyglutamate synthase (MtbFPGS) (2006), Acta Crystallogr. Sect. F, 62, 579-582.
Organisms: Mycobacterium tuberculosis
Substrates and products: ATP + (6RS)-5,6,7,8-tetrahydrofolic acid + L-glutamate => ADP + phosphate + (6S)-5,6,7,8-tetrahydrofolyl-Glu
Subunits: monomer (1 * 51000, SDS-PAGE)
Molecular weight: 50900 Da (predicted from amino acid sequence); 51000 Da (SDS-PAGE)
Crystal structure: batch method in the presence ADP and CoCl2 or vapour diffusion in the presence of ADP, dihydrofolate and CaCl2
Cloning: expressed in Escherichia coli strain BL21 (DELTADE3)
Purification: Ni-Sepharose 6 Fastflow resin chromatography and Superdex-200 gel filtration
Names used: Folylpolyglutamate synthase; FPGS

Naponelli, V.; Hanson, A.D.; Gregory, J.F. Improved methods for the preparation of [(3)H]folate polyglutamates: biosynthesis with Lactobacillus casei and enzymatic synthesis with Escherichia coli folylpolyglutamate synthetase (2007), Anal. Biochem., 371, 127-134.
Organisms: Escherichia coli
Substrates and products: ATP + (6R,S)-5,6,7,8-tetrahydrofolic acid + L-glutamate => ADP + phosphate + (6S)-5,6,7,8-tetrahydrofolyl-gamma-Glu
Purification: DE-52 cellulose column chromatography
Names used: Folylpolyglutamate synthetase; FPGS

Sakamoto, E.; Tsukioka, S.; Oie, S.; Kobunai, T.; Tsujimoto, H.; Sakamoto, K.; Okayama, Y.; Sugimoto, Y.; Oka, T.; Fukushima, M.; Oka, T. Folylpolyglutamate synthase and gamma-glutamyl hydrolase regulate leucovorin-enhanced 5-fluorouracil anticancer activity (2007), Biochem. Biophys. Res. Commun., 365, 801-807.
Organisms: Homo sapiens
Source tissue: COL-1 cell; colonic cancer cell; DLD-1 cell; HT-29 cell; KM-12C cell; KM-20C cell
Variants: siRNA transfected into DLD-1 cells to downregulate folylpolyglutamate synthase reduces the basal level of reduced folate, the folate level after leucovorin treatment, and the enhancement of 5-fluoro-2'-deoxyuridine-induced cytotoxicity elicited by leucovorin. Folylpolyglutamate synthase and gamma-glutamyl hydrolase expression levels in tumors are determinants of the efficacy of leucovorin in enhancing the antitumor activity of 5-fluorouracil
Cloning: expressed in Mus musculus
Application: medicine (siRNA transfected into DLD-1 cells to downregulate folylpolyglutamate synthase reduces the basal level of reduced folate, the folate level after leucovorin treatment, and the enhancement of 5-fluoro-2'-deoxyuridine-induced cytotoxicity elicited by leucovorin. Folylpolyglutamate synthase and gamma-glutamyl hydrolase expression levels in tumors are determinants of the efficacy of leucovorin in enhancing the antitumor activity of 5-fluorouracil)
Names used: Folylpolyglutamate synthase; FPGS

Leclerc, G.J.; Leclerc, G.M.; Kinser, T.T.; Barredo, J.C. Analysis of folylpoly-gamma-glutamate synthetase gene expression in human B-precursor ALL and T-lineage ALL cells (2006), BMC Cancer, 6, 132.
Organisms: Homo sapiens
Source tissue: Bp-ALL cell; CCRF-CEM cell; NALM-6 cell; REH cell; T-ALL cell
Names used: Folylpoly-gamma-glutamate synthetase; FPGS

Leil, T.A.; Endo, C.; Adjei, A.A.; Dy, G.K.; Salavaggione, O.E.; Reid, J.R.; Ames, M.M.; Adjei, A.A. Identification and characterization of genetic variation in the folylpolyglutamate synthase gene (2007), Cancer Res., 67, 8772-8782.
Organisms: Homo sapiens
Substrates and products: ATP + methotrexate + Glu -> ADP + phosphate + methotrexyl-Glu; ATP + pemetrexed + Glu -> ADP + phosphate + pemetrexyl-Glu
Inhibitors (-): methotrexate; pemetrexed
IC50: 0.0000095 mM for methotrexate (wild type enzyme from cytosol); 0.000011 mM for pemetrexed (wild type enzyme from mitochondrion); 0.0000127 mM for pemetrexed (mutant enzyme A447V); 0.0000129 mM for methotrexate (mutant enzyme A447V); 0.0000136 mM for pemetrexed (wild type enzyme from cytosol); 0.0000145 mM for methotrexate (wild type enzyme from mitochondrion); 0.0000156 mM for methotrexate (mutant enzyme S457F); 0.0000175 mM for methotrexate (mutant enzyme R424C); 0.0000263 mM for pemetrexed (mutant enzyme R424C); 0.0000302 mM for pemetrexed (mutant enzyme S457F)
KM: 0.0526 mM for methotrexate (wild type enzyme from mitochondrion); 0.0555 mM for methotrexate (wild type enzyme from cytosol); 0.0613 mM for methotrexate (mutant enzyme S457F); 0.0827 mM for methotrexate (mutant enzyme A447V); 0.0908 mM for methotrexate (mutant enzyme R424C); 1.63 mM for Glu (mutant enzyme A447V); 1.702 mM for Glu (wild type enzyme from cytosol); 2.068 mM for Glu (wild type enzyme from mitochondrion); 2.281 mM for Glu (mutant enzyme S457F); 5.984 mM for Glu (mutant enzyme R424C)
Localisation: cytosol; mitochondrion
Variants: A447V (does not affect enzyme activity); R424C (reduced efficacy with substrates compared to the wild type enzyme); S457F (reduced efficacy with substrates compared to the wild type enzyme)
Cloning: expressed in AuxB1 cells
Names used: Folylpolyglutamate synthase; FPGS

Leclerc, G.J.; York, T.A.; Hsieh-Kinser, T.; Barredo, J.C. Molecular basis for decreased folylpoly-gamma-glutamate synthetase expression in a methotrexate resistant CCRF-CEM mutant cell line (2007), Leuk. Res., 31, 293-299.
Organisms: Homo sapiens
Substrates and products: ATP + methotrexate + Glu -> ADP + phosphate + methotrexyl-Glu
Localisation: cytosol; mitochondrion
Source tissue: CCRF-CEM cell; leukemia cell line
Variants: A382T (94% of the wild type enzyme activity); C209R (8% of the wild type enzyme activity); G569C (13% of the wild type enzyme activity)
Cloning: expressed in AuxB1 cells
Names used: Folylpoly-gamma-glutamate synthetase; FPGS

Young, P.G.; Smith, C.A.; Metcalf, P.; Baker, E.N. Structures of Mycobacterium tuberculosis folylpolyglutamate synthase complexed with ADP and AMPPCP (2008), Acta Crystallogr. Sect. D, D64, 745-753.
Organisms: Mycobacterium tuberculosis
Protein: folC (O53174)
Crystal structure: in complex with ADP and with adenylyl 5'-(beta,gamma-ethylene)diphosphonate at 2.0 and 2.3 A resolution, respectively. The nucleotide-binding site is deeply buried, while the binding of folate substrates occurs in a long extended groove. The active site beta5-alpha6-loop adopts an open position
Cloning: expression in Escherichia coli

Sheng, Y.; Khanam, N.; Tsaksis, Y.; Shi, X.M.; Lu, Q.S.; Bognar, A.L. Mutagenesis of folylpolyglutamate synthetase indicates that dihydropteroate and tetrahydrofolate bind to the same site (2008), Biochemistry, 47, 2388-2396.
Organisms: Escherichia coli, Lacticaseibacillus casei
Protein: folC (P08192) [Escherichia coli]; fpgS (P15925) [Lacticaseibacillus casei]
Substrates and products: ATP + 5,10-methylene-5,6,7,8-tetrahydrofolic acid + L-Glu -> ADP + phosphate + 5,10-methylene-5,6,7,8-tetrahydrofolyl-L-Glu [Escherichia coli]; ATP + 5,10-methylene-5,6,7,8-tetrahydrofolic acid + L-glutamate -> ADP + phosphate + 5,10-methylene-5,6,7,8-tetrahydrofolyl-Glu [Lacticaseibacillus casei]; ATP + 5,10-methylene-5,6,7,8-tetrahydrofolyl-(L-Glu)2 + L-glutamate -> ADP + phosphate + 5,10-methylene-5,6,7,8-tetrahydrofolyl-(L-Glu)3 [Lacticaseibacillus casei]; ATP + 5,6,7,8-tetrahydrofolic acid + L-Glu -> ADP + phosphate + 5,6,7,8-tetrahydrofolyl-Glu [Escherichia coli]; ATP + 5,6,7,8-tetrahydrofolyl-gamma-(L-Glu)2 + L-Glu -> ADP + phosphate + 5,6,7,8-tetrahydrofolyl-gamma-(L-Glu)3 [Escherichia coli]; ATP + 7,8-dihydropteroate + L-Glu -> ADP + phosphate + 7,8-dihydropteroyl-L-Glu [Escherichia coli]
KM: 0.0063 mM for 7,8-dihydropteroate (wild-type, pH 9.8) [Lacticaseibacillus casei, Escherichia coli]; 0.01 mM for 5,6,7,8-tetrahydrofolic acid (mutant A155W, pH 9.8) [Escherichia coli]; 0.01 mM for 5,10-methylene-5,6,7,8-tetrahydrofolyl-(L-Glu)2 (mutant D151A, pH 9.8) [Lacticaseibacillus casei]; 0.032 mM for 5,10-methylene-5,6,7,8-tetrahydrofolic acid (wild-type) [Lacticaseibacillus casei]; 0.034 mM for 5,10-methylene-5,6,7,8-tetrahydrofolic acid (mutant S152A, pH 9.8) [Lacticaseibacillus casei]; 0.037 mM for ATP (mutant D154A, pH 9.8 cosubstrate 7,8-dihydropteroate) [Escherichia coli]; 0.048 mM for 5,10-methylene-5,6,7,8-tetrahydrofolic acid (mutant Y414A, pH 9.8) [Lacticaseibacillus casei]; 0.05 mM for 5,10-methylene-5,6,7,8-tetrahydrofolic acid (wild-type) [Escherichia coli]; 0.053 mM for L-Glu (mutant F75A, pH 9.8) [Lacticaseibacillus casei]; 0.054 mM for ATP (wild-type, pH 9.8) [Escherichia coli]; 0.065 mM for ATP (mutant A155H, pH 9.8 cosubstrate 7,8-dihydropteroate) [Escherichia coli]; 0.071 mM for 5,10-methylene-5,6,7,8-tetrahydrofolic acid (chimera containing N-terminal residues 1-81 of Escherichia coli enzyme, residues 72-82 of Lactobacillus casei enzyme, and residues 93-422 of Escherichia coli enzyme, pH 9.8) [Lacticaseibacillus casei, Escherichia coli]; 0.076 mM for ATP (mutant A155H, pH 9.8, cosubstrate 5,6,7,8-tetrahydrofolic acid) [Escherichia coli]; 0.08 mM for 7,8-dihydropteroate (mutant A155W, pH 9.8) [Escherichia coli]; 0.084 mM for 5,10-methylene-5,6,7,8-tetrahydrofolic acid (mutant R15E, pH 9.8) [Lacticaseibacillus casei]; 0.11 mM for 5,10-methylene-5,6,7,8-tetrahydrofolic acid (mutant D151A, pH 9.8) [Lacticaseibacillus casei]; 0.116 mM for 5,10-methylene-5,6,7,8-tetrahydrofolic acid (mutant S152W, pH 9.8) [Lacticaseibacillus casei]; 0.118 mM for 5,10-methylene-5,6,7,8-tetrahydrofolic acid (chimera containing N-terminal residues 1-71 of Lactobacillus casei enzyme, residues 82-93 of Escherichia coli enzyme, and residues 83-428 of Lactobacillus casei enzyme, pH 9.8) [Lacticaseibacillus casei, Escherichia coli]; 0.12 mM for L-Glu (mutant A155H, pH 9.8, cosubstrate 5,6,7,8-tetrahydrofolic acid) [Escherichia coli]; 0.134 mM for 7,8-dihydropteroate (chimera containing N-terminal residues 1-81 of Escherichia coli enzyme, residues 72-82 of Lactobacillus casei enzyme, and residues 93-422 of Escherichia coli enzyme, pH 9.8) [Lacticaseibacillus casei, Escherichia coli]; 0.14 mM for 7,8-dihydropteroate (mutant D154A, pH 9.8) [Escherichia coli]; 0.15 mM for 7,8-dihydropteroate (mutant T122W, pH 9.8) [Escherichia coli]; 0.17 mM for L-Glu (mutant A155H, pH 9.8, cosubstrate 7,8-dihydropteroate) [Escherichia coli]; 0.18 mM for ATP (mutant F75A, pH 9.8) [Lacticaseibacillus casei]; 0.2 mM for L-Glu (mutant D154A, pH 9.8, cosubstrate 5,6,7,8-tetrahydrofolic acid) [Escherichia coli]; 0.204 mM for 5,10-methylene-5,6,7,8-tetrahydrofolyl-(L-Glu)2 (mutant R15E, pH 9.8) [Lacticaseibacillus casei]; 0.23 mM for ATP (mutant D154A, pH 9.8, cosubstrate 5,6,7,8-tetrahydrofolic acid) [Escherichia coli]; 0.23 mM for 5,10-methylene-5,6,7,8-tetrahydrofolic acid (mutant F75A, pH 9.8) [Lacticaseibacillus casei]; 0.23 mM for ATP (mutant Y414A, pH 9.8) [Lacticaseibacillus casei]; 0.292 mM for L-Glu (chimera containing N-terminal residues 1-298 of Lactobacillus casei enzyme, residues 288-422 of Escherichia coli enzyme, pH 9.8) [Lacticaseibacillus casei, Escherichia coli]; 0.3 mM for 5,6,7,8-tetrahydrofolyl-gamma-(L-Glu)2 (mutant D154A, pH 9.8) [Escherichia coli]; 0.3 mM for L-Glu (wild-type, pH 9.8) [Escherichia coli]; 0.34 mM for 5,6,7,8-tetrahydrofolic acid (mutant D154A, pH 9.8) [Escherichia coli]; 0.39 mM for 5,6,7,8-tetrahydrofolic acid (mutant T122W, pH 9.8) [Escherichia coli]; 0.4 mM for 5,6,7,8-tetrahydrofolic acid (mutant T122H, pH 9.8) [Escherichia coli]; 0.448 mM for 5,6,7,8-tetrahydrofolic acid (mutant A155H, pH 9.8) [Escherichia coli]; 0.47 mM for L-Glu (wild-type, pH 9.8) [Lacticaseibacillus casei]; 0.485 mM for 7,8-dihydropteroate (mutant A155H, pH 9.8) [Escherichia coli]
KM: 0.555 mM for ATP (mutant A155W, pH 9.8 cosubstrate 7,8-dihydropteroate) [Escherichia coli]; 0.59 mM for 5,10-methylene-5,6,7,8-tetrahydrofolic acid (chimera containing N-terminal residues 1-298 of Lactobacillus casei enzyme, residues 288-422 of Escherichia coli enzyme, pH 9.8) [Lacticaseibacillus casei, Escherichia coli]; 0.98 mM for 7,8-dihydropteroate (mutant T122H, pH 9.8) [Escherichia coli]; 1.5 mM for 5,10-methylene-5,6,7,8-tetrahydrofolic acid (mutant F121A, pH 9.8) [Lacticaseibacillus casei]; 2.7 mM for L-Glu (mutant Y414A, pH 9.8) [Lacticaseibacillus casei]; 3.3 mM for L-Glu (mutant D154A, pH 9.8, cosubstrate 5,6,7,8-tetrahydrofolic acid) [Escherichia coli]; 3.4 mM for ATP (mutant D151A, pH 9.8) [Lacticaseibacillus casei]; 3.4 mM for ATP (wild-type, pH 9.8) [Lacticaseibacillus casei]; 3.8 mM for 5,10-methylene-5,6,7,8-tetrahydrofolic acid (mutant T119W, pH 9.8) [Lacticaseibacillus casei]; 5.7 mM for ATP (chimera containing N-terminal residues 1-298 of Lactobacillus casei enzyme, residues 288-422 of Escherichia coli enzyme, pH 9.8) [Lacticaseibacillus casei, Escherichia coli]